# GINS complex
Organism: Saccharomyces cerevisiae S288C
Complex Portal accession: CPX-1641
Also called: Go, Ichi, Ni and San complex
Assembly: Heterotetramer

Required for the initiation of replication and for replication fork progression, mediating interactions with replication factors. Binds to and enhances the enzymatic function of the MCM helicase (CPX-2944) during the initiation and elongation stages of replication. Core component of the replicative helicase CMG (CPX-297) complex that serves as the replicative helicase unwinding duplex DNA ahead of moving replication fork during chromosome duplication. Also appears to interact with and stimulate the polymerase activities of DNA polymerase epsilon complex (CPX-2110) and the DNA polymerase alpha:primase complex (CPX-2091).

Gene Ontology: DNA replication (GO:0006260); GINS complex (GO:0000811); single-stranded DNA binding (GO:0003697); nucleus (GO:0005634)

Components:
- PSF2 (DNA replication complex GINS protein PSF2, UniProt P40359), 1 copy
- SLD5 (DNA replication complex GINS protein SLD5, UniProt Q03406), 1 copy
- PSF3 (DNA replication complex GINS protein PSF3, UniProt Q12146), 1 copy
- PSF1 (DNA replication complex GINS protein PSF1, UniProt Q12488), 1 copy

Evidence: physical interaction evidence used in manual assertion (ECO:0000353); intact:EBI-853295
References: PMID 16714283